SULT1A1 (Homo sapiens): relations recorded in KEGG
The pairs below are inferred automatically from reactions and complexes. Any citations are for those, not for the pair itself.

SULT1A1 catalyses a step that follows the step catalysed by GAL3ST1.
SULT1A1 catalyses a step that precedes the step catalysed by GAL3ST1.